CCNB3 (cyclin B3)
Signalling relations curated in SPIKE. Organism: Homo sapiens.

Interacts with: CDK2 (Y2H) [PMID 17145710]